Curated chemical-gene interactions, Comparative Toxicogenomics Database
Organism: Mus musculus

Interactions in context:
- AHR protein affects the reaction [Tetrachlorodibenzodioxin results in decreased abundance of the compound] (PMID 12151645)
- AHR protein results in increased abundance of the compound (PMID 12151645)

Compound: androstane-3,17-diol dipropionate (MeSH C040717)
